Reaction: 4-pyridinecarboxaldehyde (MNXM163569) + H(+) (MNXM1) + NADPH (MNXM738702) = 4-Pyridinemethanol (MNXM164319) + NADP(+) (MNXM5)
Mass and charge balanced.

The same reaction in each source database:
- SABIO-RK: H+ + NADPH + Pyridine-4-aldehyde = NADP+ + 4-Pyridinemethanol

Names: carbonyl reductase (NADPH); alcohol dehydrogenase (NADP(+)); aldose reductase; 3alpha-hydroxysteroid 3-dehydrogenase (Si-specific); pyridoxine 4-dehydrogenase
EC numbers: 1.1.1; 1.1.1.184 (carbonyl reductase (NADPH)); 1.1.1.2 (alcohol dehydrogenase (NADP(+))); 1.1.1.21 (aldose reductase); 1.1.1.50 (3alpha-hydroxysteroid 3-dehydrogenase (Si-specific)); 1.1.1.65 (pyridoxine 4-dehydrogenase)
Source identifiers: SABIO-RK 10861
MetaNetX MNXR130107
